RHEA:29619: alpha-maltotetraose + beta-maltose = alpha-maltopentaose + beta-D-glucose

Left side:
- alpha-maltotetraose [α-maltotetraose]: CHEBI:61988; formula C24H42O21, charge 0; SMILES OC[C@H]1O[C@H](O[C@H]2[C@H](O)[C@@H](O)[C@@H](O[C@H]3[C@H](O)[C@@H](O)[C@@H](O[C@H]4[C@H](O)[C@@H](O)[C@@H](O)O[C@@H]4CO)O[C@@H]3CO)O[C@@H]2CO)[C@H](O)[C@@H](O)[C@@H]1O
- beta-maltose [β-maltose]: CHEBI:18147; formula C12H22O11, charge 0; SMILES OC[C@H]1O[C@H](O[C@H]2[C@H](O)[C@@H](O)[C@H](O)O[C@@H]2CO)[C@H](O)[C@@H](O)[C@@H]1O
Right side:
- alpha-maltopentaose [α-maltopentaose]: CHEBI:61952; formula C30H52O26, charge 0; SMILES OC[C@H]1O[C@H](O[C@H]2[C@H](O)[C@@H](O)[C@@H](O[C@H]3[C@H](O)[C@@H](O)[C@@H](O[C@H]4[C@H](O)[C@@H](O)[C@@H](O[C@H]5[C@H](O)[C@@H](O)[C@@H](O)O[C@@H]5CO)O[C@@H]4CO)O[C@@H]3CO)O[C@@H]2CO)[C@H](O)[C@@H](O)[C@@H]1O
- beta-D-glucose [β-D-glucose]: CHEBI:15903; formula C6H12O6, charge 0; SMILES OC[C@H]1O[C@@H](O)[C@H](O)[C@@H](O)[C@@H]1O
Reaction SMILES (left to right): OC[C@H]1O[C@H](O[C@H]2[C@H](O)[C@@H](O)[C@@H](O[C@H]3[C@H](O)[C@@H](O)[C@@H](O[C@H]4[C@H](O)[C@@H](O)[C@@H](O)O[C@@H]4CO)O[C@@H]3CO)O[C@@H]2CO)[C@H](O)[C@@H](O)[C@@H]1O.OC[C@H]1O[C@H](O[C@H]2[C@H](O)[C@@H](O)[C@H](O)O[C@@H]2CO)[C@H](O)[C@@H](O)[C@@H]1O>>OC[C@H]1O[C@H](O[C@H]2[C@H](O)[C@@H](O)[C@@H](O[C@H]3[C@H](O)[C@@H](O)[C@@H](O[C@H]4[C@H](O)[C@@H](O)[C@@H](O[C@H]5[C@H](O)[C@@H](O)[C@@H](O)O[C@@H]5CO)O[C@@H]4CO)O[C@@H]3CO)O[C@@H]2CO)[C@H](O)[C@@H](O)[C@@H]1O.OC[C@H]1O[C@@H](O)[C@H](O)[C@@H](O)[C@@H]1O
Status: approved, chemically balanced.

Literature: PMID:9529892
